# hsa-miR-373-3p
Organism: Homo sapiens
Identifier: MIMAT0000726

Regulation collected from pathway and interaction resources:
1. TWIST1 (Twist-related protein 1) induces transcription of hsa-miR-373-3p [TransmiR; PMID 20154725, 26196741]
2. CREB1 (Cyclic AMP-responsive element-binding protein 1) induces transcription of hsa-miR-373-3p [TransmiR; PMID 23857777]
3. CTNNB1 (Catenin beta-1) induces transcription of hsa-miR-373-3p [TransmiR; PMID 22020335]
4. HIF1A (Hypoxia-inducible factor 1-alpha) induces transcription of hsa-miR-373-3p [TransmiR; PMID 20154725]
5. LEF1 (Lymphoid enhancer-binding factor 1) induces transcription of hsa-miR-373-3p [TransmiR; PMID 22020335]
6. MBD2 (Methyl-CpG-binding domain protein 2) regulates transcription of hsa-miR-373-3p [TransmiR; PMID 22876037]
7. MYC (Myc proto-oncogene protein) induces transcription of hsa-miR-373-3p [TransmiR; PMID 21059911]
8. SP1 (Transcription factor Sp1) induces transcription of hsa-miR-373-3p [TransmiR; PMID 27881653]